Curated chemical-gene interactions, Comparative Toxicogenomics Database
Organism: Xenopus laevis

The compound results in decreased expression of mRNA:
- RHO (PMID 15270780)

The compound results in increased activity of protein:
- RXRA (PMID 15178767)

The compound binds to protein:
- RXRG (PMID 15270780)

Interactions in context:
- [the compound co-treated with Thyroid Hormones] results in decreased expression of RHO mRNA (PMID 15270780)

Compound: Alitretinoin (MeSH D000077556)
